# C1a-C1x:*-C1z:C5a-C5x; C1c-C1z:N1a+*+*-*+C1x+O1a:C1b+C6a-C1x+C6a
KEGG reaction class RC02302 (atom-type changes at the reaction centre, the different atoms and the matched atoms)

[Substrate-product pairs]
3-Dehydroquinate / 2-Amino-3,7-dideoxy-D-threo-hept-6-ulosonic acid

[Reactions]
2-Amino-3,7-dideoxy-D-threo-hept-6-ulosonic acid + H2O + NAD+ <=> 3-Dehydroquinate + Ammonia + NADH + H+ (R08569)

[Pathways]
Phenylalanine, tyrosine and tryptophan biosynthesis (rn00400)
Metabolic pathways (rn01100)
Biosynthesis of secondary metabolites (rn01110)

[Orthologs]
3-dehydroquinate synthase II [EC:1.4.1.24] (K11646)
